Estradiol
Apostichopus japonicus, Comparative Toxicogenomics Database, MeSH D004958

Estradiol results in increased activity of protein:
- GPER1, TREH (PMID 37372083)

Estradiol results in increased phosphorylation of protein:
- MAPK1, MAPK3 (PMID 37372083)

Interactions in context:
- 2-(1-(3-dimethylaminopropyl)-5-methoxyindol-3-yl)-3-(1H-indol-3-yl)maleimide inhibits the reaction [[Estradiol results in increased activity of GPER1 protein] which results in increased phosphorylation of MAPK1 protein] (PMID 37372083)
- 2-(1-(3-dimethylaminopropyl)-5-methoxyindol-3-yl)-3-(1H-indol-3-yl)maleimide inhibits the reaction [[Estradiol results in increased activity of GPER1 protein] which results in increased phosphorylation of MAPK3 protein] (PMID 37372083)
- [Estradiol results in increased activity of GPER1 protein] which results in increased phosphorylation of MAPK1 protein (PMID 37372083)
- [Estradiol results in increased activity of GPER1 protein] which results in increased phosphorylation of MAPK3 protein (PMID 37372083)
- FR900359 inhibits the reaction [[Estradiol results in increased activity of GPER1 protein] which results in increased phosphorylation of MAPK1 protein] (PMID 37372083)
- FR900359 inhibits the reaction [[Estradiol results in increased activity of GPER1 protein] which results in increased phosphorylation of MAPK3 protein] (PMID 37372083)
- GPER1 protein results in increased susceptibility to Estradiol (PMID 37372083)
- N-(2-(4-bromocinnamylamino)ethyl)-5-isoquinolinesulfonamide inhibits the reaction [[Estradiol results in increased activity of GPER1 protein] which results in increased phosphorylation of MAPK1 protein] (PMID 37372083)
- N-(2-(4-bromocinnamylamino)ethyl)-5-isoquinolinesulfonamide inhibits the reaction [[Estradiol results in increased activity of GPER1 protein] which results in increased phosphorylation of MAPK3 protein] (PMID 37372083)
